2-Hydroxypropyl-beta-cyclodextrin
Mus musculus, Comparative Toxicogenomics Database, MeSH D000073738

Effects on cell and tissue processes:
- [benphothiamine co-treated with 2-Hydroxypropyl-beta-cyclodextrin] results in increased thiamine biosynthetic process, in Blood (PMID 18549472)
- [benphothiamine co-treated with 2-Hydroxypropyl-beta-cyclodextrin] results in increased thiamine biosynthetic process, in Liver (PMID 18549472)
